# ACSM2B, acyl-CoA synthetase medium-chain family member 2B (Homo sapiens)

Lipid-related gene in the LIPID MAPS Proteome Database (LMP006685). Gene ID 348158. UniProt Q68CK6.

Synonyms: ACSM2; HXMA
Alternate names: acyl-coenzyme A synthetase ACSM2B, mitochondrial; butyrate--CoA ligase 2B; butyryl-coenzyme A synthetase 2B; middle-chain acyl-CoA synthetase 2B; xenobiotic/medium-chain fatty acid:CoA ligase; acyl-CoA synthetase medium-chain family member 2; xenobiotic/medium-chain fatty acid-CoA ligase HXM-A
Map Location: 16p12.3
EC Number: 6.2.1.2
Catalytic Activity: ATP + a carboxylate + CoA = AMP + diphosphate + an acyl-CoA.
Cofactor: Name=Mg(2+); Xref=ChEBI
Enzyme Regulation: Activated by monovalent cations, such as potassium, rubidium or ammonium.
Function: Has medium-chain fatty acid:CoA ligase activity with broad substrate specificity (in vitro). Acts on acids from C(4) to C(11) and on the corresponding 3-hydroxy- and 2,3- or 3,4- unsaturated acids (in vitro).
Similarity: Belongs to the ATP-dependent AMP-binding enzyme family.
Subcellular Location: Mitochondrion matrix {ECO
Subunit: Monomer.
Tissue Specificity: Detected in liver.
KEGG pathways: Metabolic pathways
Reactome pathways: Conjugation of benzoate with glycine; Conjugation of phenylacetate with glutamine; Conjugation of salicylate with glycine
GO function: ATP binding (IEA); butyrate-CoA ligase activity (IEA); metal ion binding (IEA)
GO process: fatty acid metabolic process (IEA); small molecule metabolic process (TAS); xenobiotic metabolic process (TAS)
GO component: mitochondrial matrix (TAS); mitochondrion (NAS)
Domains: AMP-binding enzyme C-terminal domain; AMP-binding, conserved site; AMP-dependent synthetase/ligase